Caption: tRNAs play a protective role in the intrinsic apoptosis pathway. An internal stimulus, e.g., DNA damage or viral infection, causes the loss of mitochondrial membrane potential and leads to a release of cytochrome c (Cyt c) to the cytoplasm. Cytosolic Cyt c binds to the death adaptor apoptotic protease-activating factor-1 (Apaf-1) and ATP, triggering assembly of the oligomeric apoptosome complex, which recruits procaspase-9, leading to its activation. Caspase-9 activates effector caspases, e.g., caspase-3/7, and eventually leads to cell death. In this pathway, tRNAs directly bind to Cyt c and prevent Cyt c association with Apaf-1 and apoptosis.
Paper: Hijacking tRNAs From Translation: Regulatory Functions of tRNAs in Mammalian Cell Physiology. Irem Avcilar-Kucukgoze, et al. Front Mol Biosci. 2020;7:610617. PMC7773854, F3
Pathway figure: tRNAs play a protective role in the intrinsic apoptosis pathway
